Pathway figure: Design, synthesis and evaluation of 4,7-disubstituted 8-methoxyquinazoline derivatives as potential cytotoxic agents targeting Beta-catenin/TCF4 signaling pathway
Paper: Design, synthesis and evaluation of 4,7-disubstituted 8-methoxyquinazoline derivatives as potential cytotoxic agents targeting β-catenin/TCF4 signaling pathway. Kaushik Neogi, et al. Transl Oncol. 2022 May;19:101395. PMC8938628, F1
Possible Homo sapiens genes, matched automatically to the figure's text: APC, BCL9, GSK3B, LRP6, LRP5, CTNNB1

Caption: Wnt/β-catenin signaling pathway. (A): In the activated Wnt signaling state, β-catenin translocates into the nucleus, binds with T cell factor/Lymphoid enhancer factor (TCF/LEF) and transcriptional co-activators (BCL9, Pygo, CBP/p300) which then activate transcription of Wnt target genes. (B): In the absence of Wnt, TCF/LEF binds to transcriptional co-repressors (TLE, HDAC, CtBP) leading to repression of Wnt target genes.
